N-Acetyl-O-demethylpuromycin (cpd04329) in ModelSEED biochemistry

formula C23H29N7O6, charge 0, mass 499.0; SMILES CC(=O)NC(Cc1ccc(O)cc1)C(=O)NC1[C@@H](O)C(n2cnc3c(N(C)C)ncnc32)O[C@@H]1CO; InChIKey ZMYRMMCUDKHWQQ-OQOXGVQTSA-N

KEGG C07031; MetaCyc CPD-10088

Formed in:
- S-Adenosyl-L-methionine + N-acetyl-N6,O-didemethylpuromycin <=> S-Adenosyl-homocysteine + H+ + N-Acetyl-O-demethylpuromycin (rxn25581)
Consumed in:
- N-Acetyl-O-demethylpuromycin => N-Acetyl-O-demethylpuromycin-5'-phosphate (rxn03945)
- S-Adenosyl-L-methionine + N-Acetyl-O-demethylpuromycin <=> S-Adenosyl-homocysteine + H+ + N-Acetylpuromycin (rxn03946, EC 2.1.1.38)